daidzin
Homo sapiens, Comparative Toxicogenomics Database, MeSH C013908

Daidzin results in increased expression of mRNA:
- FOS (PMID 17142977)

Daidzin results in increased expression of protein:
- PGR (PMID 17142977)

Interactions in context:
- [daidzein co-treated with daidzin co-treated with genistin co-treated with Genistein co-treated with glycitin co-treated with glycitein] results in decreased expression of ACSL3 mRNA (PMID 27424125)
- [daidzein co-treated with daidzin co-treated with genistin co-treated with Genistein co-treated with glycitin co-treated with glycitein] affects the expression of ALDH1A2 mRNA (PMID 27424125)
- daidzin inhibits the reaction [ALDH2 protein results in increased hydrolysis of 4-nitrophenyl acetate] (PMID 21349255)
- daidzin inhibits the reaction [ALDH2 protein results in increased oxidation of propionaldehyde] (PMID 21349255)
- [daidzein co-treated with daidzin co-treated with genistin co-treated with Genistein co-treated with glycitin co-treated with glycitein] affects the expression of ANPEP mRNA (PMID 27424125)
- [daidzein co-treated with daidzin co-treated with genistin co-treated with Genistein co-treated with glycitin co-treated with glycitein] results in increased expression of ATOH8 mRNA (PMID 27424125)
- [daidzein co-treated with daidzin co-treated with genistin co-treated with Genistein co-treated with glycitin co-treated with glycitein] results in decreased expression of BCKDK mRNA (PMID 27424125)
- [daidzein co-treated with daidzin co-treated with genistin co-treated with Genistein co-treated with glycitin co-treated with glycitein] affects the expression of BPGM mRNA (PMID 27424125)
- [daidzein co-treated with daidzin co-treated with genistin co-treated with Genistein co-treated with glycitin co-treated with glycitein] results in increased expression of CABP5 mRNA (PMID 27424125)
- [daidzein co-treated with daidzin co-treated with genistin co-treated with Genistein co-treated with glycitin co-treated with glycitein] affects the expression of CACYBP mRNA (PMID 27424125)
- [daidzein co-treated with daidzin co-treated with genistin co-treated with Genistein co-treated with glycitin co-treated with glycitein] results in increased expression of CASP8AP2 mRNA (PMID 27424125)
- [daidzein co-treated with daidzin co-treated with genistin co-treated with Genistein co-treated with glycitin co-treated with glycitein] results in increased expression of CD200R1 mRNA (PMID 27424125)
- [daidzein co-treated with daidzin co-treated with genistin co-treated with Genistein co-treated with glycitin co-treated with glycitein] affects the expression of CFAP251 mRNA (PMID 27424125)
- [daidzein co-treated with daidzin co-treated with genistin co-treated with Genistein co-treated with glycitin co-treated with glycitein] results in increased expression of CYBRD1 mRNA (PMID 27424125)
- [daidzein co-treated with daidzin co-treated with genistin co-treated with Genistein co-treated with glycitin co-treated with glycitein] results in increased expression of DENND2D mRNA (PMID 27424125)
- [daidzein co-treated with daidzin co-treated with genistin co-treated with Genistein co-treated with glycitin co-treated with glycitein] results in decreased expression of DPP9 mRNA (PMID 27424125)
- [daidzein co-treated with daidzin co-treated with genistin co-treated with Genistein co-treated with glycitin co-treated with glycitein] results in increased expression of EDRF1 mRNA (PMID 27424125)
- [daidzein co-treated with daidzin co-treated with genistin co-treated with Genistein co-treated with glycitin co-treated with glycitein] affects the expression of EFHD1 mRNA (PMID 27424125)
- [daidzein co-treated with daidzin co-treated with genistin co-treated with Genistein co-treated with glycitin co-treated with glycitein] results in decreased expression of FAM171A2 mRNA (PMID 27424125)
- [daidzein co-treated with daidzin co-treated with genistin co-treated with Genistein co-treated with glycitin co-treated with glycitein] results in increased expression of FAM180A mRNA (PMID 27424125)
- [daidzein co-treated with daidzin co-treated with genistin co-treated with Genistein co-treated with glycitin co-treated with glycitein] results in increased expression of FAM210B mRNA (PMID 27424125)
- [daidzein co-treated with daidzin co-treated with genistin co-treated with Genistein co-treated with glycitin co-treated with glycitein] affects the expression of FAM241B mRNA (PMID 27424125)
- [daidzein co-treated with daidzin co-treated with genistin co-treated with Genistein co-treated with glycitin co-treated with glycitein] results in decreased expression of FGD6 mRNA (PMID 27424125)
- [daidzein co-treated with daidzin co-treated with genistin co-treated with Genistein co-treated with glycitin co-treated with glycitein] results in increased expression of FHL2 mRNA (PMID 27424125)
- [daidzein co-treated with daidzin co-treated with genistin co-treated with Genistein co-treated with glycitin co-treated with glycitein] results in increased expression of GALNT15 mRNA (PMID 27424125)
- [daidzein co-treated with daidzin co-treated with genistin co-treated with Genistein co-treated with glycitin co-treated with glycitein] affects the expression of GNG5 mRNA (PMID 27424125)
- [daidzein co-treated with daidzin co-treated with genistin co-treated with Genistein co-treated with glycitin co-treated with glycitein] results in decreased expression of HIPK4 mRNA (PMID 27424125)
- [daidzein co-treated with daidzin co-treated with genistin co-treated with Genistein co-treated with glycitin co-treated with glycitein] results in increased expression of HMCN1 mRNA (PMID 27424125)
- [daidzein co-treated with daidzin co-treated with genistin co-treated with Genistein co-treated with glycitin co-treated with glycitein] results in increased expression of IL6R mRNA (PMID 27424125)
- [daidzein co-treated with daidzin co-treated with genistin co-treated with Genistein co-treated with glycitin co-treated with glycitein] affects the expression of ISG20L2 mRNA (PMID 27424125)
- [daidzein co-treated with daidzin co-treated with genistin co-treated with Genistein co-treated with glycitin co-treated with glycitein] results in increased expression of KDM5A mRNA (PMID 27424125)
- [daidzein co-treated with daidzin co-treated with genistin co-treated with Genistein co-treated with glycitin co-treated with glycitein] affects the expression of KITLG mRNA (PMID 27424125)
- [daidzein co-treated with daidzin co-treated with genistin co-treated with Genistein co-treated with glycitin co-treated with glycitein] affects the expression of KNSTRN mRNA (PMID 27424125)
- [daidzein co-treated with daidzin co-treated with genistin co-treated with Genistein co-treated with glycitin co-treated with glycitein] affects the expression of LDLRAP1 mRNA (PMID 27424125)
- [daidzein co-treated with daidzin co-treated with genistin co-treated with Genistein co-treated with glycitin co-treated with glycitein] affects the expression of LMOD1 mRNA (PMID 27424125)
- [daidzein co-treated with daidzin co-treated with genistin co-treated with Genistein co-treated with glycitin co-treated with glycitein] results in decreased expression of LRG1 mRNA (PMID 27424125)
- [daidzein co-treated with daidzin co-treated with genistin co-treated with Genistein co-treated with glycitin co-treated with glycitein] affects the expression of LSR mRNA (PMID 27424125)
- [daidzein co-treated with daidzin co-treated with genistin co-treated with Genistein co-treated with glycitin co-treated with glycitein] affects the expression of MRPL33 mRNA (PMID 27424125)
- [daidzein co-treated with daidzin co-treated with genistin co-treated with Genistein co-treated with glycitin co-treated with glycitein] results in decreased expression of MTMR11 mRNA (PMID 27424125)
- [daidzein co-treated with daidzin co-treated with genistin co-treated with Genistein co-treated with glycitin co-treated with glycitein] results in increased expression of MYOF mRNA (PMID 27424125)
- [daidzein co-treated with daidzin co-treated with genistin co-treated with Genistein co-treated with glycitin co-treated with glycitein] results in decreased expression of NR4A1 mRNA (PMID 27424125)
- [daidzein co-treated with daidzin co-treated with genistin co-treated with Genistein co-treated with glycitin co-treated with glycitein] results in decreased expression of PRKACA mRNA (PMID 27424125)
- [daidzein co-treated with daidzin co-treated with genistin co-treated with Genistein co-treated with glycitin co-treated with glycitein] results in increased expression of PRPF40A mRNA (PMID 27424125)
- [daidzein co-treated with daidzin co-treated with genistin co-treated with Genistein co-treated with glycitin co-treated with glycitein] results in increased expression of PSPC1 mRNA (PMID 27424125)
- [daidzein co-treated with daidzin co-treated with genistin co-treated with Genistein co-treated with glycitin co-treated with glycitein] affects the expression of PTH1R mRNA (PMID 27424125)
- [daidzein co-treated with daidzin co-treated with genistin co-treated with Genistein co-treated with glycitin co-treated with glycitein] affects the expression of RASSF5 mRNA (PMID 27424125)
- [daidzein co-treated with daidzin co-treated with genistin co-treated with Genistein co-treated with glycitin co-treated with glycitein] results in increased expression of RGS22 mRNA (PMID 27424125)
- [daidzein co-treated with daidzin co-treated with genistin co-treated with Genistein co-treated with glycitin co-treated with glycitein] results in decreased expression of S1PR3 mRNA (PMID 27424125)
- [daidzein co-treated with daidzin co-treated with genistin co-treated with Genistein co-treated with glycitin co-treated with glycitein] affects the expression of SELPLG mRNA (PMID 27424125)
- [daidzein co-treated with daidzin co-treated with genistin co-treated with Genistein co-treated with glycitin co-treated with glycitein] results in decreased expression of SIGLEC10 mRNA (PMID 27424125)
- [daidzein co-treated with daidzin co-treated with genistin co-treated with Genistein co-treated with glycitin co-treated with glycitein] affects the expression of SLC16A1 mRNA (PMID 27424125)
- [daidzein co-treated with daidzin co-treated with genistin co-treated with Genistein co-treated with glycitin co-treated with glycitein] results in decreased expression of SNX30 mRNA (PMID 27424125)
- [daidzein co-treated with daidzin co-treated with genistin co-treated with Genistein co-treated with glycitin co-treated with glycitein] affects the expression of SSC5D mRNA (PMID 27424125)
- [daidzein co-treated with daidzin co-treated with genistin co-treated with Genistein co-treated with glycitin co-treated with glycitein] results in decreased expression of STYXL1 mRNA (PMID 27424125)
- [daidzein co-treated with daidzin co-treated with genistin co-treated with Genistein co-treated with glycitin co-treated with glycitein] results in increased expression of SUMO1 mRNA (PMID 27424125)
- [daidzein co-treated with daidzin co-treated with genistin co-treated with Genistein co-treated with glycitin co-treated with glycitein] results in increased expression of TC2N mRNA (PMID 27424125)
- [daidzein co-treated with daidzin co-treated with genistin co-treated with Genistein co-treated with glycitin co-treated with glycitein] results in decreased expression of TP53I11 mRNA (PMID 27424125)
- [daidzein co-treated with daidzin co-treated with genistin co-treated with Genistein co-treated with glycitin co-treated with glycitein] results in increased expression of VCPIP1 mRNA (PMID 27424125)
